MNXR132354: reaction in the MetaNetX namespace

Reaction: N-[(R)-3-Hydroxybutyryl]-L-glutamyl-L-leucyl-2,3-diaminopropionyl-L-valyl-L-aspartyl-D-leucyl-L-leucyl-N-acetylcysteamine thioester + H2O = N-[(R)-3-Hydroxybutyryl]-L-glutamyl-L-leucyl-2,3-diaminopropionyl-L-valyl-L-aspartyl-D-leucyl-L-leucine + N-acetylcysteamine
Not balanced or not checked.
Compounds:
- N-[(R)-3-Hydroxybutyryl]-L-glutamyl-L-leucyl-2,3-diaminopropionyl-L-valyl-L-aspartyl-D-leucyl-L-leucyl-N-acetylcysteamine thioester (MNXM164928; sabiorkM:29452)
- H2O (WATER; mnx:WATER), H2O, charge 0, SMILES [H]O[H]
- N-[(R)-3-Hydroxybutyryl]-L-glutamyl-L-leucyl-2,3-diaminopropionyl-L-valyl-L-aspartyl-D-leucyl-L-leucine (MNXM168413; sabiorkM:29453)
- N-acetylcysteamine (MNXM63546; chebi:74410), C4H9NOS, charge 0, SMILES CC(=O)NCCS
EC numbers: 3.1.2

The same reaction in each source database:
- SABIO-RK 13810: H2O + N-[(R)-3-Hydroxybutyryl]-L-glutamyl-L-leucyl-2,3-diaminopropionyl-L-valyl-L-aspartyl-D-leucyl-L-leucyl-N-acetylcysteamine thioester = N-Acetylcysteamine + N-[(R)-3-Hydroxybutyryl]-L-glutamyl-L-leucyl-2,3-diaminopropionyl-L-valyl-L-aspartyl-D-leucyl-L-leucine
